Complex: transcription factor TFIIIC complex
Organism: Saccharomyces cerevisiae S288C
Source: CYC2008 curated catalogue

Subunits:
1. TFC1
2. TFC3
3. TFC4
4. TFC6
5. TFC7
6. TFC8

Method: Co-purification
References: PMID 6370678